# MNGIE (Mitochondrial Neurogastrointestinal Encephalopathy) (SMP0000202, PW000190)

Organism: Homo sapiens
Category: Metabolite Pathway / Disease

## Description
Myoneurogastrointestinal encephalopathy, or mitochondrial neurogastrointestinal encephalopathy syndrome (MNGIE), is a multisystem disorder caused by mutations in the gene encoding thymidine phosphorylase, which normally uses thymidine and phosphate as substrates to catalyze the reaction between these two substrates to create thymine and 2-deoxy-alpha-D-ribose 1-phosphate. MNGIE causes accumulation of thymidine and deoxyuridine in the urine. Symptoms of MNGIE include ptosis, progressive external ophthalmoplegia, gastrointestinal dysmotility (often pseudoobstruction), diffuse leukoencephalopathy, peripheral neuropathy, and myopathy.

## Proteins
Dihydroorotate dehydrogenase (quinone), mitochondrial (DHODH, Q02127); Ribonucleoside-diphosphate reductase subunit M2 (RRM2, P31350); Nucleoside diphosphate kinase 6 (NME6, O75414); GTP:AMP phosphotransferase, mitochondrial (AK3, Q9UIJ7); Beta-ureidopropionase (UPB1, Q9UBR1); Dihydropyrimidinase (DPYS, Q14117); UMP-CMP kinase 2, mitochondrial (CMPK2, Q5EBM0); Uridine-cytidine kinase-like 1 (UCKL1, Q9NWZ5); Ribonucleoside-diphosphate reductase subunit M2 B (RRM2B, Q7LG56); CAD protein (CAD, P27708); Cytosolic purine 5'-nucleotidase (NT5C2, P49902); Thymidine kinase, cytosolic (TK1, P04183); Thymidine phosphorylase (TYMP, P19971); Soluble calcium-activated nucleotidase 1 (CANT1, Q8WVQ1); Deoxycytidylate deaminase (DCTD, P32321); Deoxyuridine 5'-triphosphate nucleotidohydrolase, mitochondrial (DUT, P33316); Inosine triphosphate pyrophosphatase (ITPA, Q9BY32); Thioredoxin; Thioredoxin disulfide; Dihydropyrimidine dehydrogenase [NADP(+)] (DPYD, Q12882); CTP synthase 1 (CTPS1, P17812); Guanine deaminase (GDA, Q9Y2T3); Thymidylate synthase (TYMS, P04818); Cytidine deaminase (CDA, P32320); Uridine monophosphate synthetase isoform A; Uridine phosphorylase 2 (UPP2, O95045)

## Metabolites
3'-AMP; 3-Aminoisobutanoic acid; 5,10-Methylene-THF; 5-Thymidylic acid; Adenosine diphosphate; Adenosine triphosphate; Ammonia; CDP; Carbamoyl phosphate; Carbon dioxide; Cytidine; Cytidine monophosphate; Cytidine triphosphate; Deoxycytidine; Deoxyribose 1-phosphate; Deoxyuridine; Deoxyuridine triphosphate; Dihydrofolic acid; Dihydrothymine; Dihydrouracil; Hydrogen carbonate; L-Dihydroorotic acid; L-Glutamine; NADP; NADPH; Orotic acid; Orotidylic acid; Phosphate; Phosphoribosyl pyrophosphate; Phosphoric acid; Pyrophosphate; Quinone; Ribose 1-phosphate; Thymidine; Thymidine 5'-triphosphate; Thymine; Uracil; Ureidoisobutyric acid; Ureidopropionic acid; Ureidosuccinic acid; Uridine; Uridine 5'-diphosphate; Uridine 5'-monophosphate; Uridine triphosphate; Water; dCDP; dCMP; dCTP; dTDP; dUDP; dUMP; quinol; thioredoxin; thioredoxin disulfide; β-Alanine

## Reactions and transport
1. Uridine 5'-diphosphate + Water => Phosphate + Uridine 5'-monophosphate; catalyst: Soluble calcium-activated nucleotidase 1 (CANT1); EC 3.6.1.6; in Cytosol
2. Adenosine triphosphate + Uridine 5'-monophosphate => Adenosine diphosphate + Uridine 5'-diphosphate; catalyst: UMP-CMP kinase 2, mitochondrial (CMPK2); in Cytosol
3. Uridine 5'-monophosphate + Water => Phosphate + Uridine; catalyst: Cytosolic purine 5'-nucleotidase (NT5C2); EC 3.1.3.5; in Cytosol
4. Phosphate + Uridine => Uracil + Ribose 1-phosphate; catalyst: Uridine phosphorylase 2 (UPP2); EC 2.4.2.3; in Cytosol
5. Uracil + NADP => Dihydrouracil + NADPH; catalyst: Dihydropyrimidine dehydrogenase [NADP(+)] (DPYD); EC 1.3.1.2; in Cytosol
6. Dihydrouracil + Water => Ureidopropionic acid; catalyst: Dihydropyrimidinase (DPYS); EC 3.5.2.2; in Cytosol
7. Ureidopropionic acid + Water => Ammonia + β-Alanine + Carbon dioxide; catalyst: Beta-ureidopropionase (UPB1); EC 3.5.1.6; in Cytosol
8. Adenosine triphosphate + Uridine => Adenosine diphosphate + Uridine 5'-monophosphate; catalyst: Uridine-cytidine kinase-like 1 (UCKL1); EC 2.7.1.48; in Cytosol
9. Adenosine diphosphate + Uridine 5'-diphosphate => Uridine triphosphate + 3'-AMP; catalyst: GTP:AMP phosphotransferase, mitochondrial (AK3); EC 2.7.4.10; in Cytosol
10. Adenosine diphosphate + Uridine triphosphate <=> Adenosine triphosphate + Uridine 5'-diphosphate; catalyst: Nucleoside diphosphate kinase 6 (NME6); EC 2.7.4.6; in Cytosol
11. Adenosine triphosphate + Uridine triphosphate => Phosphate + Adenosine diphosphate + dCTP + Cytidine triphosphate; catalyst: CTP synthase 1 (CTPS1); EC 6.3.4.2; in Cytosol
12. Uridine triphosphate + Water => Pyrophosphate + Uridine 5'-monophosphate; catalyst: Inosine triphosphate pyrophosphatase (ITPA); EC 3.6.1.19; in Cytosol
13. Uridine triphosphate + Water => Phosphoric acid + Uridine 5'-diphosphate; catalyst: Soluble calcium-activated nucleotidase 1 (CANT1); EC 3.6.1.6; in Cytosol
14. L-Glutamine + 2 Adenosine triphosphate + Hydrogen carbonate + Water => Carbamoyl phosphate + Phosphate + 2 Adenosine diphosphate; catalyst: CAD protein (CAD); in Cytosol
15. Carbamoyl phosphate => Ureidosuccinic acid; catalyst: CAD protein (CAD); in Cytosol
16. Ureidosuccinic acid => L-Dihydroorotic acid; catalyst: CAD protein (CAD); in Cytosol
17. Quinone + L-Dihydroorotic acid => quinol + Orotic acid; catalyst: Dihydroorotate dehydrogenase (quinone), mitochondrial (DHODH); EC 1.3.5.2; in Cytosol
18. Phosphoribosyl pyrophosphate + Orotic acid <=> Orotidylic acid; catalyst: Uridine monophosphate synthetase isoform A; in Cytosol
19. Orotidylic acid => Uridine 5'-monophosphate; catalyst: Uridine monophosphate synthetase isoform A; in Cytosol
20. Cytidine monophosphate + Water => Phosphoric acid + Cytidine; catalyst: Cytosolic purine 5'-nucleotidase (NT5C2); EC 3.1.3.5; in Cytosol
21. Cytidine + Water => Ammonia + Uridine; catalyst: Guanine deaminase (GDA); EC 3.5.4.3; in Cytosol
22. Adenosine diphosphate + Cytidine triphosphate <=> Adenosine triphosphate + CDP; catalyst: Nucleoside diphosphate kinase 6 (NME6); EC 2.7.4.6; in Cytosol
23. thioredoxin disulfide + CDP + Water => dCDP + thioredoxin; catalyst: Ribonucleoside-diphosphate reductase large subunit (RRM2, RRM2B); EC 1.17.4.1; in Cytosol
24. Adenosine triphosphate + dCDP => dCTP + Adenosine diphosphate; catalyst: Nucleoside diphosphate kinase 6 (NME6); EC 2.7.4.6; in Cytosol
25. Adenosine diphosphate + CDP <=> Adenosine triphosphate + Cytidine monophosphate; catalyst: UMP-CMP kinase 2, mitochondrial (CMPK2); in Cytosol
26. CDP + Water => Phosphate + Cytidine monophosphate; catalyst: Soluble calcium-activated nucleotidase 1 (CANT1); EC 3.6.1.6; in Cytosol
27. Cytidine triphosphate + Water => Phosphate + CDP; catalyst: Soluble calcium-activated nucleotidase 1 (CANT1); EC 3.6.1.6; in Cytosol
28. Uridine 5'-diphosphate + Thioredoxin disulfide + Water => dUDP + Thioredoxin; catalyst: Ribonucleoside-diphosphate reductase large subunit (RRM2, RRM2B); EC 1.17.4.1; in Cytosol
29. Deoxyuridine triphosphate + Water => Phosphate + dUMP; catalyst: Deoxyuridine 5'-triphosphate nucleotidohydrolase, mitochondrial (DUT); EC 3.6.1.23; in Cytosol
30. Adenosine triphosphate + dUMP <=> Adenosine diphosphate + dUDP; catalyst: Thymidylate synthase (TYMS); EC 2.1.1.45; in Cytosol
31. 5,10-Methylene-THF + dUMP => 5-Thymidylic acid + Dihydrofolic acid; catalyst: Thymidylate synthase (TYMS); EC 2.1.1.45; in Cytosol
32. 5-Thymidylic acid + Water => Phosphate + Thymidine; catalyst: Cytosolic purine 5'-nucleotidase (NT5C2); EC 3.1.3.5; in Cytosol
33. Phosphate + Thymidine => Deoxyribose 1-phosphate + Thymine; catalyst: Thymidine phosphorylase (TYMP); EC 2.4.2.4; in Cytosol
34. Thymine + NADP => Dihydrothymine + NADPH; catalyst: Dihydropyrimidine dehydrogenase [NADP(+)] (DPYD); EC 1.3.1.2; in Cytosol
35. Dihydrothymine + Water => Ureidoisobutyric acid; catalyst: Dihydropyrimidinase (DPYS); EC 3.5.2.2; in Cytosol
36. Ureidoisobutyric acid + Water => Ureidoisobutyric acid + Ammonia + Carbon dioxide; catalyst: Beta-ureidopropionase (UPB1); EC 3.5.1.6; in Cytosol
37. Ureidoisobutyric acid + Water => Ammonia + 3-Aminoisobutanoic acid + Carbon dioxide; catalyst: Beta-ureidopropionase (UPB1); EC 3.5.1.6; in Cytosol
38. Adenosine triphosphate + Thymidine => 5-Thymidylic acid + Adenosine diphosphate; catalyst: Thymidine kinase, cytosolic (TK1); EC 2.7.1.21; in Cytosol
39. 5-Thymidylic acid + Adenosine triphosphate <=> Adenosine diphosphate + dTDP; catalyst: Thymidylate synthase (TYMS); EC 2.1.1.45; in Cytosol
40. dTDP + Water => Phosphate + 5-Thymidylic acid; catalyst: Soluble calcium-activated nucleotidase 1 (CANT1); EC 3.6.1.6; in Cytosol
41. Adenosine triphosphate + dTDP <=> Thymidine 5'-triphosphate + Adenosine diphosphate; catalyst: Nucleoside diphosphate kinase 6 (NME6); EC 2.7.4.6; in Cytosol
42. Thymidine 5'-triphosphate + Water => Phosphate + dTDP; catalyst: Soluble calcium-activated nucleotidase 1 (CANT1); EC 3.6.1.6; in Cytosol
43. Adenosine diphosphate + Deoxyuridine triphosphate => Adenosine triphosphate + dUDP; catalyst: Nucleoside diphosphate kinase 6 (NME6); EC 2.7.4.6; in Cytosol
44. Deoxycytidine + Water => Ammonia + Deoxyuridine; catalyst: Cytidine deaminase (CDA); EC 3.5.4.5; in Cytosol
45. Phosphate + Deoxyuridine => Deoxyribose 1-phosphate + Uracil; catalyst: Thymidine phosphorylase (TYMP); EC 2.4.2.4; in Cytosol
46. Adenosine triphosphate + Deoxyuridine => Adenosine diphosphate + dUMP; catalyst: Thymidine kinase, cytosolic (TK1); EC 2.7.1.21; in Cytosol
47. dCMP + Water => Phosphate + Deoxycytidine; catalyst: Cytosolic purine 5'-nucleotidase (NT5C2); EC 3.1.3.5; in Cytosol
48. Adenosine triphosphate + Deoxycytidine => Adenosine diphosphate + dCMP; catalyst: Uridine-cytidine kinase-like 1 (UCKL1); EC 2.7.1.48; in Cytosol
49. Adenosine triphosphate + dCMP => Adenosine diphosphate + dCDP; catalyst: UMP-CMP kinase 2, mitochondrial (CMPK2); in Cytosol
50. dCMP + Water => Ammonia + dUMP; catalyst: Deoxycytidylate deaminase (DCTD); EC 3.5.4.12; in Cytosol

## Linked pathways
DNA reaction via Cytidine triphosphate, Uridine 5'-diphosphate, Uridine triphosphate, CDP; RNA reaction via Thymidine 5'-triphosphate, dCTP; Glutamate Metabolism (SMP0000072) via L-Glutamine; Valine, Leucine, and Isoleucine Degradation (SMP0000032) via 3-Aminoisobutanoic acid; Pentose Phosphate Pathway (SMP0000031) via Phosphoribosyl pyrophosphate; Alanine Metabolism (SMP0000055) via β-Alanine; Urea Cycle (SMP0000059) via Carbamoyl phosphate

## References
PMID 2823522, PMID 19307547, PMID 8164833, PMID 9924029, PMID 10852545, PMID 20301358, PMID 1979741, PMID 15890648, PMID 8619816, PMID 16480261, PMID 1446837, PMID 7487077, PMID 22539336, PMID 28742282, PMID 21654728, PMID 17999954